Anti-HCV drugs targeting viral life cycle
MicroRNAs: Role in hepatitis C virus pathogenesis. Shubham Shrivastava, et al. Genes Dis. 2015 Mar;2(1):35-45. PMC4431773, Figure 1

Anti-HCV drugs targeting viral life cycle. (1) HCV viral particle interacts with several entry factors such as, SR-B1, CD81, CLDN1 and OCLN to enter the hepatocytes. Entry inhibitor, ITX-5061 inhibits the uptake of viral particles through SR-B1. (2) Once inside the cell, virus releases its genome by the process of uncoating. (3) The viral RNA is translated and the resulting polyprotein is processed at the endoplasmic reticulum. NS3/4A protease inhibitors inhibit viral protein synthesis and impair interferon signaling pathway. (4) Replication takes place in ER-derived membrane compartment, called as membranous web composed of single-, double-, multi-membraned vesicles and lipid droplets. miR-122 binding to viral genome enhances viral replication and translation. Drugs targeting NS5A and NS5B block viral replication. CypA interacts with NS5A and required for viral replication. Nucleocapsid is formed after interaction of core and NS5A protein with lipid droplets. The p7, NS2 and NS3-NS4A proteins are also involved in coordination of virus assembly. (5) HCV virion morphogenesis is coupled to the very-low density lipoproteins (VLDL) secretory pathway, and virus particles are released as lipoviroparticles (LVPs). Viral proteins and host factors that are the targets of direct-acting antivirals (DAAs) in advanced clinical development are indicated in the legend. CLDN1, claudin 1; CypA, cyclophilin A; miR, microRNA; OCLN, occludin; SR-B1, scavenger receptor class B member 1; LD, lipid droplets.

Candidate Homo sapiens genes, from OCR of the figure and alias matching: CLDN1, OCLN, CD81, LZTR1
